Saccharomyces cerevisiae S288C: transport reactions (part 1 of 2)

Source: YeastPathways

Reactions (part 1 of 2):
- arsenous acid [out] => arsenous acid [in] (TRANS-RXN0-551)
   enzyme: glycerol uptake/efflux facilitator protein FPS1, gene not recorded; evidence: experimental, PMID 11442837
   enzyme: low-affinity glucose/mannose transporter HXT1, encoded by HXT1 (YHR094C); evidence: experimental, PMID 27105594
- a nucleoside [out] => a nucleoside [in] (TRANS-RXN0-468; location: plasma membrane (sensu Fungi))
   enzyme: nucleoside transmembrane transporter, encoded by FUN26 (YAL022C); evidence: computational
- glycerol [out] <=> glycerol [in] (TRANS-RXN-131; location: plasma membrane (sensu Fungi))
   enzyme: glycerol channel, encoded by YFL054C
   enzyme: glycerol uptake/efflux facilitator protein FPS1, gene not recorded; evidence: experimental, PMID 10096077
- lactate [out] + H+ [out] => lactate [in] + H+ [in] (TRANS-RXN3O-458; location: cytosol, plasma membrane (sensu Fungi))
   enzyme: lactate:proton symporter, encoded by JEN1 (YKL217W)
- UDP-α-D-galactose [out] => UDP-α-D-galactose [in] (TRANS-RXN3O-457; location: cytosol, Golgi cisterna membrane)
   enzyme: UDP-galactose transporter, encoded by HUT1 (YPL244C)
- a tetrapeptide [out] + H+ [out] => a tetrapeptide [in] + H+ [in] (TRANS-RXN3O-456; location: plasma membrane (sensu Fungi), peroxisomal membrane)
   enzyme: tetrapeptide:proton symporter, encoded by OPT2 (YPR194C), OPT1 (YJL212C)
- glycerol [out] + H+ [out] => glycerol [in] + H+ [in] (TRANS-RXN3O-455; location: cytosol, plasma membrane (sensu Fungi))
   enzyme: glycerol:proton symporter, encoded by STL1 (YDR536W), GUP2 (YPL189W), GUP1 (YGL084C)
- GDP-α-D-mannose [out] + GMP [in] => GDP-α-D-mannose [in] + GMP [out] (TRANS-RXN3O-454; location: out to in, Golgi cisterna membrane)
   enzyme: GDP-α-D-mannose:GMP antiporter, encoded by VRG4 (YGL225W)
- a drug [in] + H+ [out] => a drug [out] + H+ [in] (TRANS-RXN3O-453; location: out to in, plasma membrane (sensu Fungi))
   enzyme: multidrug antiporter, encoded by FLR1 (YBR008C)
- (R)-pantothenate [out] + H+ [out] => (R)-pantothenate [in] + H+ [in] (TRANS-RXN3O-452; location: out to in, plasma membrane (sensu Fungi))
   enzyme: pantothenate:proton symporter, encoded by FEN2 (YCR028C)
- L-cystine + H+ [in] => L-cystine + H+ [out] (TRANS-RXN3O-451; location: out to in, vacuolar membrane)
   enzyme: L-cystine export, encoded by ERS1 (YCR075C)
- iron(III)-enterobactin complex [out] + H+ [out] => iron(III)-enterobactin complex [in] + H+ [in] (TRANS-RXN3O-450; location: cytosol, plasma membrane (sensu Fungi))
   enzyme: enterobactin transporter, encoded by ENB1 (YOL158C)
- Ca2+ [in] <=> Ca2+ [out] (TRANS-RXN3O-412; location: out to in, plasma membrane (sensu Fungi), rough endoplasmic reticulum membrane, vacuolar membrane)
   enzyme: vacuolar calcium channel, encoded by YVC1 (YOR087W)
   enzyme: Ca2+ channel, encoded by MID1 (YNL291C)
   enzyme: calcium-channel, encoded by CCH1 (YGR217W)
- L-aspartate [out] + H+ [out] <=> L-aspartate [in] + H+ [in] (TRANS-RXN3O-373; location: plasma membrane (sensu Fungi), vacuolar membrane, vesicle membrane)
   enzyme: L-aspartate permease, encoded by DIP5 (YPL265W); evidence: computational
   enzyme: aspartate transporter, encoded by AVT6 (YER119C); evidence: computational
   enzyme: L-aspartate:proton antiporter, encoded by AQR1 (YNL065W); evidence: computational
- H2O [in] <=> H2O [out] (TRANS-RXN3O-284; location: cytosol, extracellular space to cytosol)
   enzyme: aquaporin, encoded by AQY2 (YLL052C), AQY1 (YPR192W)
- UDP-N-acetyl-α-D-glucosamine [in] => UDP-N-acetyl-α-D-glucosamine [out] (TRANS-RXN3O-2339; location: cytosol, plasma membrane (sensu Fungi), rough endoplasmic reticulum membrane)
   enzyme: UDP-GlcNAc transporter, encoded by YEA4 (YEL004W)
- putrescine [in] => putrescine [out] (TRANS-RXN3O-2337; location: out to in, plasma membrane (sensu Fungi), Golgi cisterna membrane)
   enzyme: putrescine permease, encoded by TPO5 (YKL174C)
- NADH [in] => NADH [out] (TRANS-RXN3O-2336; location: cytosol, mitochondrial outer membrane)
   enzyme: NADH transporter, encoded by POR1 (YNL055C); evidence: experimental, PMID 9435273
- a phosphatidate [out] => a phosphatidate [in] (TRANS-RXN3O-2335; location: cytosol, mitochondrial outer membrane)
   enzyme: phosphatidate transporter, gene not recorded
- a sphingolipid [in] => a sphingolipid [out] (TRANS-RXN3O-2334; location: cytosol, vacuolar membrane)
   enzyme: sphingolipid transporter, encoded by NCR1 (YPL006W)
- L-methionine [out] => L-methionine [in] (TRANS-RXN3O-2333; location: cytosol, plasma membrane (sensu Fungi))
   enzyme: methionine transporter, encoded by MUP3 (YHL036W), MUP1 (YGR055W)
- riboflavin [out] => riboflavin [in] (TRANS-RXN3O-2332; location: plasma membrane (sensu Fungi))
   enzyme: riboflavin transporter, encoded by MCH5 (YOR306C)
- choline [out] => choline [in] (TRANS-RXN3O-191; location: plasma membrane (sensu Fungi))
   enzyme: choline transporter, encoded by HNM1 (YGL077C)
- ATP [out] + H+ [in] => ATP [in] + H+ [out] (TRANS-RXN3O-149; location: peroxisomal membrane)
   enzyme: peroxisomal adenine nucleotide transporter, encoded by ANT1 (YPR128C)
- adenosine 5'-phosphosulfate [out] => adenosine 5'-phosphosulfate [in] (TRANS-RXN3O-148; location: cytosol to mitochondrial lumen)
   enzyme: mitochondrial APS carrier protein, encoded by YPR011C
- coenzyme A [out] => coenzyme A [in] (TRANS-RXN3O-147; location: cytosol to mitochondrial lumen)
   enzyme: mitochondrial coenzyme A carrier protein, encoded by LEU5 (YHR002W)
- ATP [out] + phosphate [in] => ATP [in] + phosphate [out] (TRANS-RXN3O-146)
   enzyme: ATP-Mg/Pi exchanger, encoded by SAL1 (YNL083W)
- ATP [in] + ADP [out] => ATP [out] + ADP [in] (TRANS-RXN3O-145; location: cytosol to mitochondrial lumen)
   enzyme: ATP/ADP exchange, encoded by AAC3 (YBR085W), PET9 (YBL030C), AAC1 (YMR056C)
- 8-amino-7-oxononanoate [out] => 8-amino-7-oxononanoate [in] (TRANS-RXN3O-1; location: extracellular space to cytosol)
   enzyme: biotin transporter, encoded by BIO5 (YNR056C); evidence: experimental, PMID 10333520
- acetic acid [out] => acetic acid [in] (TRANS-RXN-455)
   enzyme: acetic acid uptake, gene not recorded; evidence: experimental, PMID 17620418
- antimonous acid [out] => antimonous acid [in] (TRANS-RXN-454)
   enzyme: glycerol uptake/efflux facilitator protein FPS1, gene not recorded; evidence: experimental, PMID 11442837
- dityrosine [out] + H+ [in] => dityrosine [in] + H+ [out] (TRANS-RXN-388)
   enzyme: dityrosine transporter, encoded by DTR1 (YBR180W)
- K+ [out] <=> K+ [in] (TRANS-RXN-185; location: plasma membrane (sensu Fungi))
   enzyme: potassium channel, encoded by TOK1 (YJL093C)
   enzyme: potassium transporter, encoded by PRM6 (YML047C), YJR054W
   enzyme: low affinity potassium transport, encoded by TRK2 (YKR050W); evidence: experimental, PMID 2072919
   enzyme: high affinity potassium transpor, encoded by TRK1 (YJL129C); evidence: experimental, PMID 3043197
- K+ [out] + chloride [out] => K+ [in] + chloride [in] (RXN3O-9947; location: plasma membrane (sensu Fungi), Golgi cisterna membrane, vacuolar membrane)
   enzyme: K+/Cl- symporter, encoded by VHC1 (YBR235W)
- 5-aminolevulinate [out] + H+ [out] => 5-aminolevulinate [in] + H+ [in] (RXN3O-9945; location: out to in, plasma membrane (sensu Fungi), vacuolar membrane)
   enzyme: 5-aminolevulinate:proton symporter, encoded by UGA4 (YDL210W)
- 4-aminobutanoate [out] + H+ [out] => 4-aminobutanoate [in] + H+ [in] (RXN3O-9944; location: out to in, plasma membrane (sensu Fungi), vacuolar membrane)
   enzyme: 4-aminobutanoate:proton symporter, encoded by UGA4 (YDL210W)
- spermidine [in] => spermidine [out] (RXN3O-9943; location: out to in, plasma membrane (sensu Fungi), Golgi cisterna membrane)
   enzyme: spermidine permease, encoded by TPO5 (YKL174C)
- ferrioxamine B [out] => ferrioxamine B [in] (RXN3O-9937; location: plasma membrane (sensu Fungi))
   enzyme: ferrioxamine B transporter, encoded by SIT1 (YEL065W)
- spermidine [out] + H+ [in] <=> spermidine [in] + H+ [out] (RXN3O-9932; location: plasma membrane (sensu Fungi))
   enzyme: spermidine:proton antiporter, encoded by TPO4 (YOR273C), TPO1 (YLL028W)
- putrescine [out] + H+ [in] <=> putrescine [in] + H+ [out] (RXN3O-9931; location: plasma membrane (sensu Fungi))
   enzyme: putrescine:proton antiporter, encoded by TPO4 (YOR273C), TPO1 (YLL028W)
- a phosphatidylserine [out] => a phosphatidylserine [in] (RXN3O-9928; location: cytosol, mitochondrial outer membrane)
   enzyme: phosphatidylserine transporter, gene not recorded
- thiamine [out] + H+ [out] => thiamine [in] + H+ [in] (RXN3O-9918; location: out to in, plasma membrane (sensu Fungi))
   enzyme: thiamine:proton symporter, encoded by THI72 (YOR192C), THI7 (YLR237W), NRT1 (YOR071C)
- 1-(β-D ribofuranosyl)nicotinamide [out] + H+ [out] => 1-(β-D ribofuranosyl)nicotinamide [in] + H+ [in] (RXN3O-9917; location: out to in, plasma membrane (sensu Fungi))
   enzyme: nicotinamide riboside:proton symporter, encoded by NRT1 (YOR071C)
- K+ [in] + H+ [out] <=> K+ [out] + H+ [in] (RXN3O-9914; location: plasma membrane (sensu Fungi), Golgi cisterna membrane, vacuolar membrane)
   enzyme: potassium:proton antiporter, encoded by VCX1 (YDL128W)
   enzyme: K+/H+ antiporter, encoded by NHX1 (YDR456W), KHA1 (YJL094C)
- putrescine [out] + H+ [out] => putrescine [in] + H+ [in] (RXN3O-9913; location: out to in, plasma membrane (sensu Fungi), vacuolar membrane)
   enzyme: putrescine:proton symporter, encoded by UGA4 (YDL210W)
   enzyme: putrescine:proton symporter, encoded by SAM3 (YPL274W); evidence: computational
- spermidine [out] + Na+ [out] => spermidine [in] + Na+ [in] (RXN3O-9912; location: plasma membrane (sensu Fungi))
   enzyme: spermidine:sodium symport, encoded by DUR3 (YHL016C)
- a pentapeptide [out] + H+ [out] => a pentapeptide [in] + H+ [in] (RXN3O-9896; location: plasma membrane (sensu Fungi), peroxisomal membrane)
   enzyme: pentapeptide:proton symporter, encoded by OPT2 (YPR194C), OPT1 (YJL212C)
- a long-chain fatty acid [out] + coenzyme A [in] + ATP [in] => a long-chain fatty acyl-CoA [in] + diphosphate [in] + AMP [in] (EC 7.5.2; RXN3O-9884; location: out to in, plasma membrane (sensu Fungi))
   enzyme: fatty acid vectorial acylase complex, gene not recorded
   enzyme: long-chain fatty acid transporter/CoA ligase, gene not recorded
- L-glutamate [out] + H+ [out] => L-glutamate [in] + H+ [in] (RXN3O-9879; location: plasma membrane (sensu Fungi), vacuolar membrane, vesicle membrane)
   enzyme: L-glutamate permease, encoded by DIP5 (YPL265W); evidence: computational
- glycine [out] => glycine [in] (RXN3O-9869; location: plasma membrane (sensu Fungi), cytosol to mitochondrial lumen)
   enzyme: mitochondrial glycine carrier protein, encoded by YMC1 (YPR058W), YDL119C
- triacetylfusarinine C [out] => triacetylfusarinine C [in] (RXN3O-9853; location: plasma membrane (sensu Fungi))
   enzyme: triacetylfusarinine C transporter ARN2, encoded by ARN2 (YHL047C)
   enzyme: triacetylfusarinine C transporter, encoded by ARN1 (YHL040C); evidence: computational
- ferrirubin [out] => ferrirubin [in] (RXN3O-9852; location: plasma membrane (sensu Fungi))
   enzyme: ferrirhodin transporter, encoded by ARN1 (YHL040C); evidence: computational
- ferrichrome A [out] => ferrichrome A [in] (RXN3O-9851; location: plasma membrane (sensu Fungi))
   enzyme: ferrichrome A transporter, encoded by ARN1 (YHL040C); evidence: computational
- urea [out] + Na+ [out] => urea [in] + Na+ [in] (RXN3O-9836; location: plasma membrane (sensu Fungi))
   enzyme: urea:sodium symport, encoded by DUR3 (YHL016C)
- spermidine [out] + H+ [out] => spermidine [in] + H+ [in] (RXN3O-9835; location: plasma membrane (sensu Fungi))
   enzyme: spermidine:proton symporter, encoded by SAM3 (YPL274W); evidence: computational
- putrescine [out] + Na+ [out] => putrescine [in] + Na+ [in] (RXN3O-9834; location: plasma membrane (sensu Fungi))
   enzyme: putrescine:sodium symport, encoded by DUR3 (YHL016C)
- L-glutamate [out] => L-glutamate [in] (RXN3O-9817; location: cytosol to mitochondrial lumen)
   enzyme: mitochondrial glutamate carrier protein, encoded by YMC2 (YBR104W)
   enzyme: mitochondrial glutamate carrier protein, encoded by AGC1 (YPR021C); cofactors: Ca2+
- pyridoxal 5'-phosphate [out] => pyridoxal 5'-phosphate [in] (RXN3O-9809; location: cytosol to mitochondrial lumen)
   enzyme: mitochondrial pyridoxal 5'-phosphate carrier protein, encoded by MTM1 (YGR257C)
- Fe2+ [out] => Fe2+ [in] (RXN3O-9806; location: plasma membrane (sensu Fungi), cytosol to mitochondrial lumen)
   enzyme: x, encoded by MRS4 (YKR052C)
   enzyme: mitochondrial iron carrier protein, encoded by MRS3 (YJL133W)
- thiamine diphosphate [out] => thiamine diphosphate [in] (RXN3O-9803; location: cytosol to mitochondrial lumen)
   enzyme: mitochondrial thiamine diphosphate carrier protein, encoded by TPC1 (YGR096W)
- 3'-phosphoadenylyl-sulfate [out] => 3'-phosphoadenylyl-sulfate [in] (RXN3O-9802; location: cytosol to mitochondrial lumen)
   enzyme: mitochondrial PAPS carrier protein, encoded by YPR011C
- ferrichrome [out] => ferrichrome [in] (RXN0-2241; location: plasma membrane (sensu Fungi))
   enzyme: ferrichrome transporter, encoded by ARN1 (YHL040C); evidence: computational
- ammonium [out] => ammonium [in] (RXN-9615; location: plasma membrane (sensu Fungi))
   enzyme: ammonia exporter, encoded by ATO2 (YNR002C)
   enzyme: ammonium permease, encoded by MEP3 (YPR138C), MEP2 (YNL142W), MEP1 (YGR121C)
- α-D-Glc-(1→2)-α-D-Glc-(1→3)-α-D-Glc-(1→3)-α-D-Man-(1→2)-α-D-Man-(1→2)-α-D-Man-(1→3)-[α-D-Man-(1→2)-α-D-Man-(1→3)-[α-D-Man-(1→2)-α-D-Man-(1→6)]-α-D-Man-(1→6)]-β-D-Man-(1→4)-β-D-GlcNAc-(1→4)-α-D-GlcNAc-diphosphodolichol + a [protein]-L-asparagine => a dolichyl diphosphate + Glc3Man9(GlcNAc)2-[protein] [in] + H+ [in] (EC 2.4.99.18; 2.4.1.119-RXN)
   enzyme: dolichyl-diphospho-oligosaccharide-protein glycosyltransferase, gene not recorded; evidence: experimental, PMID 7018901, 8175708
   enzyme: dolichyl-diphospho-oligosaccharide-protein glycosyltransferase, encoded by STT3 (YGL022W) + WBP1 (YEL002C) + SWP1 (YMR149W) + OST6 (YML019W) + OST5 (YGL226C-A) + OST4 (YDL232W) + OST3 (YOR085W) + OST2 (YOR103C) + OST1 (YJL002C); cofactors: Mn2+; evidence: experimental, PMID 7018901, 8175708
- (2E,6E)-farnesyl diphosphate + 3 isopentenyl diphosphate => all-trans-hexaprenyl diphosphate + 3 diphosphate (EC 2.5.1.83; TRANS-PENTAPRENYLTRANSFERASE-RXN)
   enzyme: hexaprenyl diphosphate synthase, encoded by COQ1 (YBR003W); evidence: experimental, PMID 2198286
- a phosphatidylinositol [out] => a phosphatidylinositol [in] (TRANS-RXN3O-39; location: plasma membrane (sensu Fungi))
   enzyme: phosphatidylinositol transporter complex, gene not recorded (protein CPX-2148); evidence: computational
- L-isoleucine [out] => L-isoleucine [in] (TRANS-RXN3O-2346; location: plasma membrane (sensu Fungi))
   enzyme: leucine/isoleucine/valine transporter, encoded by BAP2 (YBR068C); evidence: computational
- acetate [out] => acetate [in] (TRANS-RXN3O-227; location: plasma membrane (sensu Fungi))
   enzyme: acetate transporter, encoded by ADY2 (YCR010C); evidence: computational
- sulfate [out] + H+ [out] => sulfate [in] + H+ [in] (TRANS-RXN3O-463; location: plasma membrane (sensu Fungi))
   enzyme: sulfate:proton symporter, encoded by YPR003C, YIL166C, SUL2 (YLR092W)
   enzyme: sulfate:proton symport, encoded by SUL1 (YBR294W); evidence: computational
- an amino acid [out] + H+ [out] => an amino acid [in] + H+ [in] (TRANS-RXN3O-439; location: plasma membrane (sensu Fungi))
   enzyme: amino acid permease, encoded by GAP1 (YKR039W)
- boric acid [in] + H+ [out] => boric acid [out] + H+ [in] (TRANS-RXN3O-346; location: plasma membrane (sensu Fungi))
   enzyme: borate/H+ antiporter, encoded by YMR279C, ATR1 (YML116W); evidence: computational
- phosphate [out] + Na+ [out] <=> phosphate [in] + Na+ [in] (TRANS-RXN66-1159; location: vacuolar membrane, cytosol to mitochondrial lumen, plasma membrane (sensu Fungi))
   enzyme: phosphate:sodium symport, encoded by PHO89 (YBR296C), PHO91 (YNR013C)
   enzyme: phosphate:sodium symporter, encoded by PHO90 (YJL198W)
   enzyme: phosphate:sodium symporter, encoded by PHO87 (YCR037C); evidence: experimental, PMID 8598055
- acetate [out] + H+ [out] => acetate [in] + H+ [in] (TRANS-RXN3O-350; location: plasma membrane (sensu Fungi))
   enzyme: acetate:proton symporter, encoded by JEN1 (YKL217W)
- crystal violet [in] + H+ [out] => crystal violet [out] + H+ [in] (TRANS-RXN3O-274; location: plasma membrane (sensu Fungi), vesicle membrane)
   enzyme: crystal violet:proton antiport, encoded by SGE1 (YPR198W)
   enzyme: crystal violet:proton antiporter, encoded by AQR1 (YNL065W); evidence: computational
- ketoconazole [in] + H+ [out] => ketoconazole [out] + H+ [in] (TRANS-RXN3O-273; location: plasma membrane (sensu Fungi), vesicle membrane)
   enzyme: ketoeconazole:proton antiporter, encoded by AZR1 (YGR224W), QDR1 (YIL120W)
   enzyme: ketoconazole:proton antiporter, encoded by AQR1 (YNL065W); evidence: computational
- quinidine [in] + H+ [out] => quinidine [out] + H+ [in] (TRANS-RXN3O-272; location: plasma membrane (sensu Fungi), vesicle membrane)
   enzyme: quinidine:proton antiporter, encoded by QDR1 (YIL120W)
   enzyme: quinidine:proton antiporter, encoded by AQR1 (YNL065W); evidence: computational
- D-or-L-glutamate [in] + H+ [in] => D-or-L-glutamate [out] + H+ [out] (TRANS-RXN3O-270; location: plasma membrane (sensu Fungi), vacuolar membrane, vesicle membrane)
   enzyme: glutamate transporter, encoded by AVT6 (YER119C); evidence: computational
   enzyme: L-glutamate:proton antiporter, encoded by AQR1 (YNL065W); evidence: computational
- a basic amino acid [out] + H+ [out] => a basic amino acid [in] + H+ [in] (TRANS-RXN3O-169; location: plasma membrane (sensu Fungi), vacuolar membrane)
   enzyme: basic amino acid transporter, encoded by VBA5 (YKR105C)
- arsenate [out] + H+ [out] => H+ [in] + arsenate [in] (TRANS-RXN0-550; location: plasma membrane (sensu Fungi))
   enzyme: arsenate:proton symporter, encoded by PHO84 (YML123C); evidence: experimental, PMID 22628173
- adenine [out] + H+ [out] <=> adenine [in] + H+ [in] (TRANS-RXN0-447; location: out to in, plasma membrane (sensu Fungi))
   enzyme: adenine:proton symport, encoded by FCY2 (YER056C)
- a dipeptide [out] + H+ [out] <=> a dipeptide [in] + H+ [in] (TRANS-RXN0-288; location: out to in, plasma membrane (sensu Fungi))
   enzyme: dipeptide:proton symporter, encoded by PTR2 (YKR093W)
- L-valine [out] => L-valine [in] (TRANS-RXN0-269; location: plasma membrane (sensu Fungi), vacuolar membrane)
   enzyme: leucine/isoleucine/valine transporter, encoded by BAP2 (YBR068C); evidence: computational
   enzyme: valine transporter, encoded by BAP3 (YDR046C); evidence: computational
- H+ [out] + a tripeptide [out] <=> H+ [in] + a tripeptide [in] (TRANS-RXN0-267; location: out to in, plasma membrane (sensu Fungi))
   enzyme: tripeptide:proton symporter, encoded by PTR2 (YKR093W)
- H+ [out] + arsenite [in] => H+ [in] + arsenite [out] (TRANS-RXN0-264; location: plasma membrane (sensu Fungi))
   enzyme: arsenite/antimonite:H+ antiporter, encoded by ARR3 (YPR201W); evidence: experimental, PMID 21447319
- H+ [in] + Zn2+ [out] => H+ [out] + Zn2+ [in] (TRANS-RXN0-200; location: plasma membrane (sensu Fungi), vacuolar membrane)
   enzyme: Zn2+/H+ antiporter, encoded by COT1 (YOR316C); evidence: computational
- ATP [in] + cefoperazone [in] + H2O [in] => ADP [in] + cefoperazone [out] + phosphate [in] + H+ [in] (EC 7.6.2.2; TRANS-RXN-366)
   enzyme: Pleiotropic Drug Resistance, encoded by PDR8 (YLR266C)
- a glutathione-S-conjugate [in] + ATP [in] + H2O [in] => a glutathione-S-conjugate [out] + ADP [in] + phosphate [in] + H+ [in] (EC 7.6.2.3; TRANS-RXN-358; location: out to in, vacuolar membrane)
   enzyme: ABC-type glutathione-S-conjugate transporter, encoded by BPT1 (YLL015W)
   enzyme: glutathione S-conjugate transport, encoded by YBT1 (YLL048C); evidence: experimental, PMID 19946134
   enzyme: ATP-dependent vacuolar transporter YCF1, encoded by YCF1 (YDR135C); evidence: experimental, PMID 8626454
- pyruvate [out] + H+ [out] <=> pyruvate [in] + H+ [in] (TRANS-RXN-335; location: out to in, plasma membrane (sensu Fungi))
   enzyme: pyruvate:proton symporter, encoded by JEN1 (YKL217W)
- FAD [out] => FAD [in] (TRANS-RXN-272; location: out to in, plasma membrane (sensu Fungi), rough endoplasmic reticulum membrane)
   enzyme: flavin adenine dinucleotide transporter, encoded by FLC2 (YAL053W), FLC1 (YPL221W)
